FIGURE 2: The diagram of pathological changes in corneal epithelial cells in DE eyes
Role of mitochondrial dysfunction in ocular surface diseases. Xiaohan Chen, et al. Cell Stress. 2025 Aug 05;9(NA). PMC12439487, F2

The corneal epithelial cells in DE eyes undergo similar pathological changes compared to other cells when mitochondrial dysfunction occurs: an increased level of intracellular oxidative stress, dysregulation of calcium homeostasis, loss of mitochondrial quality control and the occurrence of abnormal mitochondrial dynamics such as mitochondrial autophagy. Several pathways such as cGAS-STING1 pathway and TFAM-AIM2 inflammasome pathway are activated with the destruction of mtDNA. Calcium influx due to the loss of ΔΨm promotes mitophagy and mPTP opening, which causes an increased level of mtDNA leakage into the cytoplasm and abnormally activates the expression and translocation of STING1 via cGAS. NLRP3 activated by ox-mtDNA is translocated and combined to MAMs. All these alterations contribute to an increased cytoplasmic level of pro-inflammatory cytokines such as TNF-α and IL-1ß and the damage of corneal epithelial cells. (MAMs: Mitochondria-associated membranes; ΔΨm: mitochondrial membrane potential; mtDNA: mitochondrial DNA; ox-mtDNA: oxidized mitochondrial DNA; nDNA: nuclear DNA; mPTP: mitochondrial permeability transition pore)

Possible Homo sapiens genes, matched automatically to the figure's text: TFAM, ATM, AIM2, CGAS, STING1, NLRP3, TNF
